Organism: Exiguobacterium artemiae (strain DSM 17290 / CCUG 55495 / CIP 109462 / JCM 13490 / 255-15) (Exiguobacterium sibiricum)

Sub-pathway: L-histidine from 5-phospho-alpha-D-ribose 1-diphosphate
Step 5 of 9: Imidazole glycerol phosphate synthase subunit HisF, gene hisF (Exig_2361), UniProt B1YL09, EC 4.3.2.10
  5-[(5-phospho-1-deoxy-D-ribulos-1-ylimino)methylamino]-1-(5-phospho-beta-D-ribosyl)imidazole-4-carboxamide + L-glutamine = D-erythro-1-(imidazol-4-yl)glycerol 3-phosphate + 5-amino-1-(5-phospho-beta-D-ribosyl)imidazole-4-carboxamide + L-glutamate + H(+) [RHEA:24793]
  Location: Cytoplasm
  Function: IGPS catalyzes the conversion of PRFAR and glutamine to IGP, AICAR and glutamate. The HisF subunit catalyzes the cyclization activity that produces IGP and AICAR from PRFAR using the ammonia provided by the HisH subunit.
  Evidence for the pathway: by sequence model
Step 5 of 9: Imidazole glycerol phosphate synthase subunit HisH, gene hisH (Exig_2363), UniProt B1YL11, EC 4.3.2.10, 3.5.1.2
  5-[(5-phospho-1-deoxy-D-ribulos-1-ylimino)methylamino]-1-(5-phospho-beta-D-ribosyl)imidazole-4-carboxamide + L-glutamine = D-erythro-1-(imidazol-4-yl)glycerol 3-phosphate + 5-amino-1-(5-phospho-beta-D-ribosyl)imidazole-4-carboxamide + L-glutamate + H(+) [RHEA:24793]
  L-glutamine + H2O = L-glutamate + NH4(+) [RHEA:15889]
  Location: Cytoplasm
  Evidence for the pathway: by sequence model

Pathway: L-histidine biosynthesis (amino-acid biosynthesis) in Exiguobacterium artemiae (strain DSM 17290 / CCUG 55495 / CIP 109462 / JCM 13490 / 255-15) (Exiguobacterium sibiricum).
